Pathway figure: Simplified model of a cell signaling process highlighting the flow from signals generated externally by epidermal growth factor (EGF) to the activation or repression of transcription
Paper: An argument for mechanism-based statistical inference in cancer. Donald Geman, et al. Hum Genet. ;134(5):479-495. PMC4612627, F3
Automatic matches of the figure's words to Homo sapiens gene names (unchecked): EGF, EGFR, PTEN, ELK1, MYC

Caption: A simplified model of a cell signaling process highlighting the flow from signals generated externally by epidermal growth factor (EGF) to the activation or repression of transcription. In addition, potential feedback in the form of expression of signaling repressor proteins is shown. Drivers that would make useful targets for intervention could lie anywhere within a pathway and be themselves the result of different molecular events (e.g., promoter methylation, mutation, gene amplification)
